MNXR137647: Dimethyl sulfoxide reductase (methylmenaquinol 7)

Reaction: methylmenaquinone 7 [side 1] + dimethyl sulfide [side 2] + H2O [side 2] = methymenaquinol 7 [side 1] + dimethyl sulfoxide [side 2]
Not balanced or not checked. Transport between compartments.
Compounds:
- methylmenaquinone 7 (MNXM1755; seedM:cpd17027)
- dimethyl sulfide (MNXM444; chebi:17437), C2H6S, charge 0, SMILES CSC
- H2O (WATER; mnx:WATER), H2O, charge 0, SMILES [H]O[H]
- methymenaquinol 7 (MNXM1843; seedM:cpd17026)
- dimethyl sulfoxide (MNXM745; chebi:28262), C2H6OS, charge 0, SMILES CS(C)=O

The same reaction in each source database:
- ModelSEED rxn13693 (Dimethyl sulfoxide reductase (methylmenaquinol 7); DMS or 4e): DMSO [inside] + methymenaquinol 7 [outside] = H2O [inside] + Methyl sulfide [inside] + methylmenaquinone 7 [outside]
